Pathway figure: Illustration of the proposed mechanisms of nicotine in improving memory dysfunction
Paper: Molecular insights into the benefits of nicotine on memory and cognition. Ahmad Alhowail. Mol Med Rep. 2021 Jun;23(6):398. PMC8025477, F1

Caption: Illustration of the proposed mechanisms of nicotine in improving memory dysfunction. Nicotine activates nAChR, which can activate or inhibit the expression and functions of various proteins. Nicotine can activate PDE-5, TRβ and CaMKII, and activation of these proteins can lead to increased neuronal communication that ultimately improves memory function. In addition, nicotine activates the pro-survival PI3K/AKT pathway that increases LTP and improves memory dysfunction caused by AD. Also, nicotine can inhibit HDACs and SIRT6, which are increased in PD, thus reducing the activity of these proteins reduces neural apoptosis and improves memory dysfunction. PDE-5, phosphodiesterase-5; HDAC, histone deacetylases; PD, Parkinson's disease; SIRT6, Sirtuin 6; LTP, long-term potentiation; p-, phosphorylated; CAMKII, calmodulin-dependent protein kinase II; TRβ, thyroid receptor subunit β; PI3K, phosphoinositide 3-kinase; AD, Alzheimer's disease; nAChR, nicotinic cholinergic receptors.
